CGS 26303
Homo sapiens, Comparative Toxicogenomics Database, MeSH C089987

CGS 26303 analog results in decreased activity of protein:
- ECE1 (PMID 10669576)

CGS 26303 results in decreased activity of protein:
- ECE1 (PMID 10669576)
